Organism: Cereibacter sphaeroides (strain ATCC 17025 / ATH 2.4.3) (Rhodobacter sphaeroides)

Sub-pathway: CO(2) and NH(3) from urea (urease route)
Step 1 of 1: Urease subunit gamma, gene ureA (Rsph17025_0985), UniProt A4WR72, EC 3.5.1.5
  urea + 2 H2O + H(+) = hydrogencarbonate + 2 NH4(+) [RHEA:20557]
  Location: Cytoplasm
  Evidence for the pathway: by sequence model
Step 1 of 1: Urease subunit beta, gene ureB (Rsph17025_0986), UniProt A4WR73, EC 3.5.1.5
  urea + 2 H2O + H(+) = hydrogencarbonate + 2 NH4(+) [RHEA:20557]
  Location: Cytoplasm
  Evidence for the pathway: by sequence model
Step 1 of 1: Urease subunit alpha, gene ureC (Rsph17025_0988), UniProt A4WR75, EC 3.5.1.5
  urea + 2 H2O + H(+) = hydrogencarbonate + 2 NH4(+) [RHEA:20557]
  Cofactors: Ni cation
  Location: Cytoplasm
  Evidence for the pathway: by sequence model

Pathway: urea degradation (nitrogen metabolism) in Cereibacter sphaeroides (strain ATCC 17025 / ATH 2.4.3) (Rhodobacter sphaeroides).
